MNXR180037: R08609_c

Reaction: (indol-3-yl)acetate = ADP + indole
Not balanced or not checked.
EC numbers: 2.5.1.-

The same reaction in each source database:
- ModelSEED rxn31732 (R08609_c): ADP + indol = Indoleacetate
